Organism: Synechococcus sp. (strain JA-3-3Ab) (Cyanobacteria bacterium Yellowstone A-Prime)

Sub-pathway: L-leucine from 3-methyl-2-oxobutanoate
Step 2 of 4: 3-isopropylmalate dehydratase large subunit, gene leuC (CYA_0286), UniProt Q2JQU3, EC 4.2.1.33
  (2R,3S)-3-isopropylmalate = (2S)-2-isopropylmalate [RHEA:32287]
  Cofactors: [4Fe-4S] cluster
  Evidence for the pathway: by sequence model
Step 3 of 4: 3-isopropylmalate dehydrogenase, gene leuB (CYA_1798), UniProt Q2JTN8, EC 1.1.1.85
  (2R,3S)-3-isopropylmalate + NAD(+) = 4-methyl-2-oxopentanoate + CO2 + NADH [RHEA:32271]
  Cofactors: Mg(2+), Mn(2+)
  Location: Cytoplasm
  Evidence for the pathway: by sequence model

Pathway: L-leucine biosynthesis (amino-acid biosynthesis) in Synechococcus sp. (strain JA-3-3Ab) (Cyanobacteria bacterium Yellowstone A-Prime).
